A biochemical reaction

Equation:
23,24-Dihydrocucurbitacin B + NADP+ <=> Cucurbitacin B + NADPH + H+

Compounds:
NADPH (C00005, C21H30N7O17P3)
NADP+ (C00006, C21H29N7O17P3)
H+ (C00080, H)
Cucurbitacin B (C08794, C32H46O8)
23,24-Dihydrocucurbitacin B (C20787, C32H48O8)

Substrate-product pairs:
NADPH / NADP+ (RC00001)
Cucurbitacin B / 23,24-Dihydrocucurbitacin B (RC00239)

Name of this reaction: 23,24-dihydrocucurbitacin:NADP+ delta23-oxidoreductase
KEGG reaction R03764

Enzymes:
cucurbitacin Delta23-reductase (EC 1.3.1.5)

Comment:
NAD+ (see R03763)

Cross-references:
RHEA: 20652
